Type: protein
Organism: Homo sapiens

Curated causal relations that act on it:
KAT2A (Histone acetyltransferase KAT2A) up-regulates the quantity of [this protein] (indirect).
  Evidence (PMID 21367571; Homo sapiens, VA13-TS4 cell): Among these, [this protein] (a putative choline transporter) was strikingly upregulated by ethanol (three fold), and GCN5 silencing downregulated it

ethanol (chemical) up-regulates the quantity of [this protein] (indirect).
  Evidence (PMID 21367571; Homo sapiens, VA13-TS4 cell): Among these, [this protein] (a putative choline transporter) was strikingly upregulated by ethanol (three fold), and GCN5 silencing downregulated it

Regulated entity: SLC44A2
Identifier: Q8IWA5
Protein name: Choline transporter-like protein 2